SLC28A2 (Homo sapiens): relations recorded in PathBank
These relations were computed from reaction records, so a cited paper may support only one of the underlying steps.

SLC28A2 catalyses a step that follows the step catalysed by SCN5A; SCNN1A; SCNN1B; SCNN1D; SCNN1G; SLC12A1 [PMID 7629105, 8640224, 10617769, 12657561, 12739168, 12856181]; SLC12A3; SLC1A1; SLC38A4; SLC3A2; SLC5A5 [PMID 1372904, 2490366, 7537337, 7789985, 8063771, 8559252 and 9 more]; SLC6A20; SLC7A6; SLC7A7; SLC8A1 [PMID 9435697]; SNTA1; SNTB1; SNTB2.
SLC28A2 catalyses a step that precedes the step catalysed by CHRNA4; CHRNB2; SCN10A; SCN1B; SCN5A; SCNN1A; SCNN1B; SCNN1D; SCNN1G; SLC12A1 [PMID 7629105, 8640224, 10617769, 12657561, 12739168, 12856181]; SLC12A3; SLC1A1; SLC38A4; SLC3A2; SLC6A2 [PMID 12719981, 12856181]; SLC6A20; SLC6A3 [PMID 12719981, 12856181]; SLC6A4 [PMID 12719981, 12856181]; SLC7A6; SLC7A7; SLC8A1 [PMID 9435697]; SLC9A1 [PMID 2536298, 2581505, 7631746, 7759094, 8199403, 8595899 and 4 more]; SNTA1; SNTB1; SNTB2.